fumiquinazoline C (cpd32713) in ModelSEED biochemistry

formula C24H21N5O4, charge 0, mass 443.461; SMILES C[C@@H]1N[C@H]2N(C1=O)c1ccccc1[C@@]21C[C@@H]2C(=O)N[C@](C)(O1)c1nc3ccccc3c(=O)n12; InChIKey POEYRUBMWIOMTB-PVQYHDKBSA-N

MetaCyc CPD-16971

Formed in:
- O2 + FQA <=> H2O2 + fumiquinazoline C (rxn46033)
Consumed in:
- fumiquinazoline C <=> FQD (rxn43852)